pheide b (cpd24702) in ModelSEED biochemistry

formula C35H33N4O6, charge -1, mass 603.0; SMILES C=Cc1c(C)c2cc3nc(c4c5[nH]c(cc6nc(cc1[nH]2)C(C=O)=C6CC)c(C)c5C(=O)[C@@H]4C(=O)OC)[C@@H](CCC(=O)[O-])[C@@H]3C; InChIKey PROPHBCDMQAJMH-HSJXTSEBSA-M

Synonyms: pheophorbide b

MetaCyc CPD-7062

Formed in:
- H2O + H+ + phaeophytin b <=> Phytol + pheide b (rxn23102, EC 3.1.1.14)
- H2O + pheophytin b <=> H+ + Phytol + pheide b (rxn43646)